Pathway: proteasomal Pup-dependent pathway
Organism: Mycobacterium ulcerans (strain Agy99)

Class: Protein degradation

Member: Proteasome-associated ATPase, gene mpa (MUL_2337), UniProt A0PQT9
  Function: ATPase which is responsible for recognizing, binding, unfolding and translocation of pupylated proteins into the bacterial 20S proteasome core particle. May be essential for opening the gate of the 20S proteasome via an interaction with its C-terminus, thereby allowing substrate entry and access to the site of proteolysis. Thus, the C-termini of the proteasomal ATPase may function like a 'key in a lock' to induce gate opening and therefore regulate proteolysis.
  Evidence for the pathway: by sequence model
Member: Pup--protein ligase, gene pafA (MUL_2329), UniProt A0PQT1, EC 6.3.1.19
  ATP + [prokaryotic ubiquitin-like protein]-L-glutamate + [protein]-L-lysine = ADP + phosphate + N(6)-([prokaryotic ubiquitin-like protein]-gamma-L-glutamyl)-[protein]-L-lysine.
  Function: Catalyzes the covalent attachment of the prokaryotic ubiquitin-like protein modifier Pup to the proteasomal substrate proteins, thereby targeting them for proteasomal degradation. This tagging system is termed pupylation. The ligation reaction involves the side-chain carboxylate of the C-terminal glutamate of Pup and the side-chain amino group of a substrate lysine.
  Evidence for the pathway: by sequence model
Member: Proteasome subunit alpha, gene prcA (MUL_2330), UniProt A0PQT2
  Regulation: The formation of the proteasomal ATPase ARC-20S proteasome complex, likely via the docking of the C-termini of ARC into the intersubunit pockets in the alpha-rings, may trigger opening of the gate for substrate entry. Interconversion between the open-gate and close-gate conformations leads to a dynamic regulation of the 20S proteasome proteolysis activity.
  Location: Cytoplasm
  Function: Component of the proteasome core, a large protease complex with broad specificity involved in protein degradation.
  Evidence for the pathway: by sequence model
Member: Proteasome subunit beta, gene prcB (MUL_2331), UniProt A0PQT3, EC 3.4.25.1
  Cleavage of peptide bonds with very broad specificity.
  Regulation: The formation of the proteasomal ATPase ARC-20S proteasome complex, likely via the docking of the C-termini of ARC into the intersubunit pockets in the alpha-rings, may trigger opening of the gate for substrate entry. Interconversion between the open-gate and close-gate conformations leads to a dynamic regulation of the 20S proteasome proteolysis activity.
  Location: Cytoplasm
  Evidence for the pathway: by sequence model
Member: Prokaryotic ubiquitin-like protein Pup, gene pup (MUL_2332), UniProt A0PQT4
  Function: Protein modifier that is covalently attached to lysine residues of substrate proteins, thereby targeting them for proteasomal degradation. The tagging system is termed pupylation.
  Evidence for the pathway: by sequence model
